lpl, lipoprotein lipase (Danio rerio)

Lipid-related gene in the LIPID MAPS Proteome Database (LMP011470). Gene ID 30354. UniProt Q6P2U2.

Synonyms: fb62e04; fc49b03; wu:fb62e04; wu:fc49b03
Similarity: Belongs to the AB hydrolase superfamily. Lipase family.
GO function: lipoprotein lipase activity (IEA)
GO process: lipid metabolic process (IEA)
GO component: extracellular region (IEA)
Domains: Alpha/Beta hydrolase fold; Lipase, N-terminal; Lipase/lipooxygenase, PLAT/LH2; Lipoprotein lipase; Lipoprotein_lipase_LIPH; PLAT/LH2 domain; Triacylglycerol lipase family